A drug

Properties:
- Formula: C18H20FN3O4
- Exact mass: 361.1438
- Mol weight: 361.37

Efficacy:
- Antibacterial, Nucleic acid biosynthesis inhibitor

Targets:
- DNA gyrase
- topoisomerase IV

Metabolism:
- Enzyme: CYP3A4

Class:
- Antibacterial
- DG01550  Quinolone
- DG01549  Fluoroquinolone
- Metabolizing enzyme substrate
- DG01633  CYP3A/CYP3A4 substrate
- DG02913  CYP3A4 substrate

The drug described above: Ofloxacin (JP19/USP/INN)
KEGG drug D00453
Also called: Floxin (TN)

Products:
- OFLOXACIN (A-S Medication Solutions), OFLOXACIN (A-S Medication Solutions), OFLOXACIN (A-S Medication Solutions), OFLOXACIN (A-S Medication Solutions), OFLOXACIN (A-S Medication Solutions), OFLOXACIN (A-S Medication Solutions), OFLOXACIN (A-S Medication Solutions), OFLOXACIN (A-S Medication Solutions), OFLOXACIN (A-S Medication Solutions), OFLOXACIN (ARMAS PHARMACEUTICALS), OFLOXACIN (Amneal Pharmaceuticals NY LLC), OFLOXACIN (Apotex Corp.), OFLOXACIN (Asclemed USA), OFLOXACIN (Bausch & Lomb Incorporated), OFLOXACIN (Bausch & Lomb Incorporated), OFLOXACIN (Cadila Pharmaceuticals Limited), OFLOXACIN (Caplin Steriles Limited), OFLOXACIN (Caplin Steriles Limited), OFLOXACIN (Leading Pharma), OFLOXACIN (Leading Pharma), OFLOXACIN (Lifestar Pharma LLC), OFLOXACIN (Lifestar Pharma LLC), OFLOXACIN (Major Pharmaceuticals), OFLOXACIN (Modavar Pharmaceuticals LLC), OFLOXACIN (Nivagen Pharmaceuticals), OFLOXACIN (Nivagen Pharmaceuticals), OFLOXACIN (NorthStar RxLLC), OFLOXACIN (NorthStar RxLLC), OFLOXACIN (NuCare Pharmaceuticals), OFLOXACIN (NuCare Pharmaceuticals), OFLOXACIN (NuCare Pharmaceuticals), OFLOXACIN (NuCare Pharmaceuticals), OFLOXACIN (NuCare Pharmaceuticals), OFLOXACIN (NuCare Pharmaceuticals), OFLOXACIN (NuCare Pharmceuticals), OFLOXACIN (Preferred Pharmaceuticals), OFLOXACIN (Preferred Pharmaceuticals), OFLOXACIN (Preferred Pharmaceuticals), OFLOXACIN (Preferred Pharmaceuticals), OFLOXACIN (Preferred Pharmaceuticals), OFLOXACIN (Proficient Rx LP), OFLOXACIN (Proficient Rx LP), OFLOXACIN (Proficient Rx LP), OFLOXACIN (Proficient Rx LP), OFLOXACIN (Proficient Rx LP), OFLOXACIN (Proficient Rx LP), OFLOXACIN (Proficient Rx LP), OFLOXACIN (REMEDYREPACK), OFLOXACIN (REMEDYREPACK), OFLOXACIN (Redpharm Drug), OFLOXACIN (Redpharm Drug), OFLOXACIN (Redpharm Drug), OFLOXACIN (Rising Pharma Holdings), OFLOXACIN (Rising Pharma Holdings), OFLOXACIN (SOLA Pharmaceuticals), OFLOXACIN (ST. MARY'S MEDICAL PARK PHARMACY), OFLOXACIN (ST. MARY'S MEDICAL PARK PHARMACY), OFLOXACIN (Somerset Therapeutics), OFLOXACIN (Somerset Therapeutics), OFLOXACIN OPHTH SOLN (Direct_Rx), OFLOXACIN OPHTHALMIC (Altaire Pharmaceuticals), OFLOXACIN OTIC (A-S Medication Solutions), OFLOXACIN OTIC (Apotex Corp.), OFLOXACIN OTIC (Bryant Ranch Prepack), OFLOXACIN OTIC (Bryant Ranch Prepack), OFLOXACIN OTIC (Bryant Ranch Prepack), OFLOXACIN OTIC (DIRECT RX), OFLOXACIN OTIC (NuCare Pharmaceuticals), OFLOXACIN OTIC (NuCare Pharmaceuticals), OFLOXACIN OTIC (Proficient Rx LP), OFLOXACIN OTIC (REMEDYREPACK), OLFOXACIN OTIC SOLN (Direct_Rx)

Classification:
- Anatomical Therapeutic Chemical (ATC) classification > J ANTIINFECTIVES FOR SYSTEMIC USE > J01 ANTIBACTERIALS FOR SYSTEMIC USE > J01M QUINOLONE ANTIBACTERIALS > J01MA Fluoroquinolones > J01MA01 Ofloxacin
- Anatomical Therapeutic Chemical (ATC) classification > S SENSORY ORGANS > S01 OPHTHALMOLOGICALS > S01A ANTIINFECTIVES > S01AE Fluoroquinolones > S01AE01 Ofloxacin
- Anatomical Therapeutic Chemical (ATC) classification > S SENSORY ORGANS > S02 OTOLOGICALS > S02A ANTIINFECTIVES > S02AA Antiinfectives > S02AA16 Ofloxacin
- USP drug classification > Antibacterials > Quinolones > Ofloxacin
- USP drug classification > Ophthalmic Agents > Ophthalmic Anti-Infectives > Antibacterials, Ophthalmic > Ofloxacin
- USP drug classification > Otic Agents > Otic Anti-Infectives > Ofloxacin
- Therapeutic category of drugs in Japan > 1  Agents affecting nervous system and sensory organs > 13  Agents affecting sensory organs > 131  Ophthalmic agents > 1319  Others
- Therapeutic category of drugs in Japan > 1  Agents affecting nervous system and sensory organs > 13  Agents affecting sensory organs > 132  Otic and nasal agents > 1329  Others
- Therapeutic category of drugs in Japan > 6  Agents against pathologic organisms and parasites > 62  Chemotherapeutics > 624  Synthetic antibacterials > 6241  Pyridonecarboxylic acids
- Drug groups > Antibacterial > DG01550  Quinolone > DG01549  Fluoroquinolone > DG00616  Ofloxacin
- Drug groups > Metabolizing enzyme substrate > DG01633  CYP3A/CYP3A4 substrate > DG02913  CYP3A4 substrate > DG00616  Ofloxacin
- Drug classes > Antibacterial > DG01549  Fluoroquinolone
- Antimicrobials > Antibacterials > Nucleic acid synthesis inhibitor > Fluoroquinolone
- Drugs listed in the Japanese Pharmacopoeia > Chemicals
- Drug metabolizing enzymes and transporters [br08309.html] > Drug metabolizing enzymes

Comment:
- Same as: C07321
- Therapeutic category: 1319 1329 6241
- ATC code: J01MA01 S01AE01 S02AA16
- Chemical structure group: DG00616
- Product (DG00616): D00453<JP/US>

Cross-references:
- CAS: 82419-36-1
- PubChem: 7847519
- ChEBI: 7731
- LigandBox: D00453
- J-GLOBAL: J244.886F
